EC 3.1.4.13: serine-ethanolaminephosphate phosphodiesterase

Class: Hydrolases (EC 3.-.-.-) > Acting on ester bonds (EC 3.1.-.-) > Phosphoric diester hydrolases (EC 3.1.4.-)
Reaction catalysed:
- L-serine-phosphoethanolamine + H2O = phosphoethanolamine + L-serine + H(+)
Rhea reactions: L-serine-phosphoethanolamine + H2O = phosphoethanolamine + L-serine + H(+) (RHEA:17113)
Comments:
- Acts only on those phosphodiesters that have ethanolamine as a component part of the molecule.
